MNXR157668: Galactolipid galactosyltransferase(16:1(9Z)/16:0)

Reaction: 1,2-Diacyl-sn-glycerol(14:0/16:1(9Z)) + Digalactosyl-diacylglycerol(16:1(9Z)/16:0) = 1,2-Diacyl-3-O-galactosyl-sn-glycerol(14:0/16:1(9Z)) + 1,2-Diacyl-3-O-galactosyl-sn-glycerol(16:1(9Z)/16:0)
Not balanced or not checked.
Compounds:
- 1,2-Diacyl-sn-glycerol(14:0/16:1(9Z)) (MNXM1091499; biggM:12dgr1401619Z)
- Digalactosyl-diacylglycerol(16:1(9Z)/16:0) (MNXM1092839; biggM:dgdg1619Z160)
- 1,2-Diacyl-3-O-galactosyl-sn-glycerol(14:0/16:1(9Z)) (MNXM1093363; biggM:mgdg1401619Z)
- 1,2-Diacyl-3-O-galactosyl-sn-glycerol(16:1(9Z)/16:0) (MNXM1093366; biggM:mgdg1619Z160)

The same reaction in each source database:
- BiGG GGGT_HDE_PALM_2_h (Galactolipid galactosyltransferase(16:1(9Z)/16:0)): 1,2-Diacyl-sn-glycerol(14:0/16:1(9Z)) + Digalactosyl-diacylglycerol(16:1(9Z)/16:0) = 1,2-Diacyl-3-O-galactosyl-sn-glycerol(14:0/16:1(9Z)) + 1,2-Diacyl-3-O-galactosyl-sn-glycerol(16:1(9Z)/16:0)
